Regulator: XRCC3
Type: protein
Organism: Homo sapiens
Identifier: O43542
Protein name: DNA repair protein XRCC3

Targets:
1. XRCC3 up-regulates the activity of CHEK2 (indirect). PMID 23438602
2. XRCC3 stabilizes RAD51 by binding. PMID 23438602
3. XRCC3 is a component of D1-D2-G-X3 complex (complex). PMID 18212739
4. XRCC3 up-regulates the activity of RAD51 by relocalization; acting in D1-D2-G-X3 complex. PMID 23438602